MNXR121808: Alg2 mannosyltransferase (ambiguous)

Reaction: GDP (MNXM1103285) + H(+) (MNXM1) + alpha-D-Man-(1->3)-beta-D-Man-(1->4)-beta-D-GlcNAc-(1->4)-alpha-D-GlcNAc-diphosphodolichol (MNXM726446) = GDP-alpha-D-mannose (MNXM1104188) + beta-D-Man-(1->4)-beta-D-GlcNAc-(1->4)-alpha-D-GlcNAc-diphosphodolichol (MNXM735679)
Mass and charge balanced.
EC numbers: 2.4.1.132 (GDP-Man:Man1GlcNAc2-PP-dolichol alpha-1,3-mannosyltransferase)

The same reaction in each source database:
- MetaCyc RXN-5462: GDP-alpha-D-mannose + beta-D-Man-(1->4)-beta-D-GlcNAc-(1->4)-alpha-D-GlcNAc-diphosphodolichol => alpha-D-Man-(1->3)-beta-D-Man-(1->4)-beta-D-GlcNAc-(1->4)-alpha-D-GlcNAc-diphosphodolichol + GDP + H+
- ModelSEED rxn24081 (Alg2 mannosyltransferase (ambiguous); ALG2 (gene name, ambiguous); GDP-D-mannose:D-Man-beta-(1->4)-D-GlcNAc-beta-(1->4)-D-GlcNAc-diphosphodolichol 3-alpha-mannosyltransferase; GDP-Man:Man1GlcNAc2-PP-Dol alpha-1,3-mannosyltransferase; GDP-Man:Man1GlcNAc2-PP-dolichol alpha-1,3-mannosyltransferase; GDP-mannose-oligosaccharide-lipid mannosyltransferase II; GDP-mannose:glycolipid 1,3-alpha-D-mannosyltransferase; GDP-mannose:glycolipid 3-alpha-D-mannosyltransferase; RXN-5462.c; glycolipid 3-alpha-mannosyltransferase; guanosine diphosphomannose-oligosaccharide-lipid II mannosyltransferase; mannosyltransferase II): GDP-mannose + ALPHA-D-MANNOSYLCHITOBIO = GDP + CPD-5161
- ModelSEED rxn24082 (Alg2 mannosyltransferase (ambiguous); ALG2 (gene name, ambiguous); GDP-D-mannose:D-Man-beta-(1->4)-D-GlcNAc-beta-(1->4)-D-GlcNAc-diphosphodolichol 3-alpha-mannosyltransferase; GDP-Man:Man1GlcNAc2-PP-Dol alpha-1,3-mannosyltransferase; GDP-Man:Man1GlcNAc2-PP-dolichol alpha-1,3-mannosyltransferase; GDP-mannose-oligosaccharide-lipid mannosyltransferase II; GDP-mannose:glycolipid 1,3-alpha-D-mannosyltransferase; GDP-mannose:glycolipid 3-alpha-D-mannosyltransferase; RXN-5462.r; glycolipid 3-alpha-mannosyltransferase; guanosine diphosphomannose-oligosaccharide-lipid II mannosyltransferase; mannosyltransferase II): GDP-mannose + ALPHA-D-MANNOSYLCHITOBIO = GDP + CPD-5161
- ModelSEED rxn38390 (glycolipid 3-alpha-mannosyltransferase; ALG2 (gene name, ambiguous); Alg2 mannosyltransferase (ambiguous); GDP-D-mannose:D-Man-beta-(1->4)-D-GlcNAc-beta-(1->4)-D-GlcNAc-diphosphodolichol 3-alpha-mannosyltransferase; GDP-Man:Man1GlcNAc2-PP-Dol alpha-1,3-mannosyltransferase; GDP-Man:Man1GlcNAc2-PP-dolichol alpha-1,3-mannosyltransferase; GDP-mannose-oligosaccharide-lipid mannosyltransferase II; GDP-mannose:glycolipid 1,3-alpha-D-mannosyltransferase; GDP-mannose:glycolipid 3-alpha-D-mannosyltransferase; RXN-5462.e; guanosine diphosphomannose-oligosaccharide-lipid II mannosyltransferase; mannosyltransferase II): GDP-mannose + ALPHA-D-MANNOSYLCHITOBIO = GDP + CPD-5161
